Organism: Leuconostoc mesenteroides subsp. cremoris

Sub-pathway: L-isoleucine from 2-oxobutanoate
Step 2 of 4: Ketol-acid reductoisomerase (NADP(+)), gene ilvC, UniProt P97115, EC 1.1.1.86
  (2R)-2,3-dihydroxy-3-methylbutanoate + NADP(+) = (2S)-2-acetolactate + NADPH + H(+) [RHEA:22068]
  (2R,3R)-2,3-dihydroxy-3-methylpentanoate + NADP(+) = (S)-2-ethyl-2-hydroxy-3-oxobutanoate + NADPH + H(+) [RHEA:13493]
  Cofactors: Mg(2+)
  Evidence for the pathway: by sequence model

Pathway: L-isoleucine biosynthesis (amino-acid biosynthesis) in Leuconostoc mesenteroides subsp. cremoris.
